BioModels MODEL2105210001: Corbat2021 - Apoptotic Reaction Model.models

Apoptotic Reaction Model is an ordinary differential equation model describing every species in the apoptotic cascade and trained to simulate experiments with extrinsic or intrinsic stimuli. It is based on the model introduced by Albeck et al. 2008 and contains a missing feedback between effector caspase 3 and intrinsic caspase 9 to be able to predict results from experiments with either extrinsic and intrinsic stimuli.


Species
- L(bf=None): symbol __s0
- R(bf=None): symbol __s1
- flip(bf=None): symbol __s2
- C8(bf=None, state='pro'): symbol __s3
- BAR(bf=None): symbol __s4
- Apaf(bf=None, state='I'): symbol __s5
- C3(bf=None, state='pro'): symbol __s6
- C6(bf=None, state='pro'): symbol __s7
- PARP(bf=None, state='U'): symbol __s8
- XIAP(bf=None): symbol __s9
- Bid(bf=None, state='U'): symbol __s10
- Bax(bf=None, s1=None, s2=None, state='C'): symbol __s11
- Bcl2(bf=None): symbol __s12
- Mito(bf=None, state='I'): symbol __s13
- Smac(bf=None, state='M'): symbol __s14
- CytoC(bf=None, state='M'): symbol __s15
- Bcl2c(b=None): symbol __s16
- BFP(sl=1, bf=None) ._br_BFP(sl=1, bf=None): symbol __s17
- Cit(sl=1, bf=None) ._br_Cit(sl=1, bf=None): symbol __s18
- mKate(sl=1, bf=None) ._br_mKate(sl=1, bf=None): symbol __s19
- L(bf=1) ._br_R(bf=1): symbol __s20; initial 0
- DISC(bf=None): symbol __s21; initial 0
- C8(bf=1, state='pro') ._br_DISC(bf=1): symbol __s22; initial 0
- DISC(bf=1) ._br_flip(bf=1): symbol __s23; initial 0
- C8(bf=None, state='A'): symbol __s24; initial 0
- Bid(bf=1, state='U') ._br_C8(bf=1, state='A'): symbol __s25; initial 0
- BAR(bf=1) ._br_C8(bf=1, state='A'): symbol __s26; initial 0
- C3(bf=1, state='pro') ._br_C8(bf=1, state='A'): symbol __s27; initial 0
- C8(bf=1, state='A') ._br_mKate(sl=2, bf=1) ._br_mKate(sl=2, bf=None): symbol __s28; initial 0
- Bid(bf=None, state='T'): symbol __s29; initial 0
- C3(bf=None, state='A'): symbol __s30; initial 0
- mKate(sl=None, bf=None): symbol __s31; initial 0
- C3(bf=1, state='A') ._br_XIAP(bf=1): symbol __s32; initial 0
- C3(bf=1, state='A') ._br_PARP(bf=1, state='U'): symbol __s33; initial 0
- C3(bf=1, state='A') ._br_C6(bf=1, state='pro'): symbol __s34; initial 0
- Bax(bf=1, s1=None, s2=None, state='C') ._br_Bid(bf=1, state='T'): symbol __s35; initial 0
- Bcl2c(b=1) ._br_Bid(bf=1, state='T'): symbol __s36; initial 0
- BFP(sl=2, bf=1) ._br_BFP(sl=2, bf=None) ._br_C3(bf=1, state='A'): symbol __s37; initial 0
- C3(bf=None, state='ub'): symbol __s38; initial 0
- PARP(bf=None, state='C'): symbol __s39; initial 0
- C6(bf=None, state='A'): symbol __s40; initial 0
- Bax(bf=None, s1=None, s2=None, state='A'): symbol __s41; initial 0
- BFP(sl=None, bf=None): symbol __s42; initial 0
- C6(bf=1, state='A') ._br_C8(bf=1, state='pro'): symbol __s43; initial 0
- Bax(bf=None, s1=None, s2=None, state='M'): symbol __s44; initial 0
- Bax(bf=None, s1=1, s2=None, state='M') ._br_Bax(bf=None, s1=None, s2=1, state='M'): symbol __s45; initial 0
- Bax(bf=1, s1=None, s2=None, state='M') ._br_Bcl2(bf=1): symbol __s46; initial 0
- Bax(bf=None, s1=1, s2=2, state='M') ._br_Bax(bf=None, s1=3, s2=1, state='M') ._br_Bax(bf=None, s1=4, s2=3, state='M') ._br_Bax(bf=None, s1=2, s2=4, state='M'): symbol __s47; initial 0
- Bax(bf=1, s1=None, s2=2, state='M') ._br_Bax(bf=None, s1=2, s2=None, state='M') ._br_Bcl2(bf=1): symbol __s48; initial 0
- Bax(bf=1, s1=2, s2=3, state='M') ._br_Bax(bf=None, s1=4, s2=2, state='M') ._br_Bax(bf=None, s1=5, s2=4, state='M') ._br_Bax(bf=None, s1=3, s2=5, state='M') ._br_Bcl2(bf=1): symbol __s49; initial 0
- Bax(bf=1, s1=2, s2=3, state='M') ._br_Bax(bf=None, s1=4, s2=2, state='M') ._br_Bax(bf=None, s1=5, s2=4, state='M') ._br_Bax(bf=None, s1=3, s2=5, state='M') ._br_Mito(bf=1, state='I'): symbol __s50; initial 0
- Mito(bf=None, state='A'): symbol __s51; initial 0
- Mito(bf=1, state='A') ._br_Smac(bf=1, state='M'): symbol __s52; initial 0
- CytoC(bf=1, state='M') ._br_Mito(bf=1, state='A'): symbol __s53; initial 0
- Smac(bf=None, state='C'): symbol __s54; initial 0
- CytoC(bf=None, state='C'): symbol __s55; initial 0
- Smac(bf=None, state='A'): symbol __s56; initial 0
- CytoC(bf=None, state='A'): symbol __s57; initial 0
- Apaf(bf=1, state='I') ._br_CytoC(bf=1, state='A'): symbol __s58; initial 0
- Smac(bf=1, state='A') ._br_XIAP(bf=1): symbol __s59; initial 0
- Apaf(bf=None, state='A'): symbol __s60; initial 0
- Apaf(bf=1, state='A') ._br_C3(bf=1, state='pro'): symbol __s61; initial 0
- Apaf(bf=1, state='A') ._br_C3(bf=1, state='A'): symbol __s62; initial 0
- Apaf(bf=1, state='A') ._br_XIAP(bf=1): symbol __s63; initial 0
- Apaf(bf=1, state='A') ._br_Cit(sl=2, bf=1) ._br_Cit(sl=2, bf=None): symbol __s64; initial 0
- Apop(bf=None): symbol __s65; initial 0
- Cit(sl=None, bf=None): symbol __s66; initial 0
- Apop(bf=1) ._br_C3(bf=1, state='pro'): symbol __s67; initial 0
- Apop(bf=1) ._br_Cit(sl=2, bf=1) ._br_Cit(sl=2, bf=None): symbol __s68; initial 0

Reactions
1. bind_L_R_to_LR: L(bf=None) + R(bf=None) <=> L(bf=1) ._br_R(bf=1)
   rate = __s0 * __s1 * bind_L_R_to_LR_kf - __s20 * bind_L_R_to_LR_kr
2. convert_LR_to_DISC: L(bf=1) ._br_R(bf=1) => DISC(bf=None)
   rate = __s20 * convert_LR_to_DISC_kc
3. bind_DISC_C8pro_to_DISCC8pro: C8(bf=None, state='pro') + DISC(bf=None) <=> C8(bf=1, state='pro') ._br_DISC(bf=1)
   rate = __s21 * __s3 * bind_DISC_C8pro_to_DISCC8pro_kf - __s22 * bind_DISC_C8pro_to_DISCC8pro_kr
4. bind_DISC_flip: flip(bf=None) + DISC(bf=None) <=> DISC(bf=1) ._br_flip(bf=1)
   rate = __s2 * __s21 * bind_DISC_flip_kf - __s23 * bind_DISC_flip_kr
5. catalyze_DISCC8pro_to_DISC_C8A: C8(bf=1, state='pro') ._br_DISC(bf=1) => DISC(bf=None) + C8(bf=None, state='A')
   rate = __s22 * catalyze_DISCC8pro_to_DISC_C8A_kc
6. bind_C8A_BidU_to_C8ABidU: Bid(bf=None, state='U') + C8(bf=None, state='A') <=> Bid(bf=1, state='U') ._br_C8(bf=1, state='A')
   rate = __s10 * __s24 * bind_C8A_BidU_to_C8ABidU_kf - __s25 * bind_C8A_BidU_to_C8ABidU_kr
7. bind_BAR_C8A: BAR(bf=None) + C8(bf=None, state='A') <=> BAR(bf=1) ._br_C8(bf=1, state='A')
   rate = __s24 * __s4 * bind_BAR_C8A_kf - __s26 * bind_BAR_C8A_kr
8. bind_C8A_C3pro_to_C8AC3pro: C3(bf=None, state='pro') + C8(bf=None, state='A') <=> C3(bf=1, state='pro') ._br_C8(bf=1, state='A')
   rate = __s24 * __s6 * bind_C8A_C3pro_to_C8AC3pro_kf - __s27 * bind_C8A_C3pro_to_C8AC3pro_kr
9. bind_mKatemKate_C8A: mKate(sl=1, bf=None) ._br_mKate(sl=1, bf=None) + C8(bf=None, state='A') <=> C8(bf=1, state='A') ._br_mKate(sl=2, bf=1) ._br_mKate(sl=2, bf=None)
   rate = 2 * __s19 * __s24 * bind_mKatemKate_C8A_kf - __s28 * bind_mKatemKate_C8A_kr
10. catalyze_C8ABidU_to_C8A_BidT: Bid(bf=1, state='U') ._br_C8(bf=1, state='A') => C8(bf=None, state='A') + Bid(bf=None, state='T')
   rate = __s25 * catalyze_C8ABidU_to_C8A_BidT_kc
11. catalyze_C8AC3pro_to_C8A_C3A: C3(bf=1, state='pro') ._br_C8(bf=1, state='A') => C8(bf=None, state='A') + C3(bf=None, state='A')
   rate = __s27 * catalyze_C8AC3pro_to_C8A_C3A_kc
12. cleave_C8AmKatemKate_to_mKate_mKate_C8A: C8(bf=1, state='A') ._br_mKate(sl=2, bf=1) ._br_mKate(sl=2, bf=None) => C8(bf=None, state='A') + mKate(sl=None, bf=None) + mKate(sl=None, bf=None)
   rate = __s28 * cleave_C8AmKatemKate_to_mKate_mKate_C8A_kc
13. bind_XIAP_C3A_to_XIAPC3A: XIAP(bf=None) + C3(bf=None, state='A') <=> C3(bf=1, state='A') ._br_XIAP(bf=1)
   rate = __s30 * __s9 * bind_XIAP_C3A_to_XIAPC3A_kf - __s32 * bind_XIAP_C3A_to_XIAPC3A_kr
14. bind_C3A_PARPU_to_C3APARPU: PARP(bf=None, state='U') + C3(bf=None, state='A') <=> C3(bf=1, state='A') ._br_PARP(bf=1, state='U')
   rate = __s30 * __s8 * bind_C3A_PARPU_to_C3APARPU_kf - __s33 * bind_C3A_PARPU_to_C3APARPU_kr
15. bind_C3A_C6pro_to_C3AC6pro: C6(bf=None, state='pro') + C3(bf=None, state='A') <=> C3(bf=1, state='A') ._br_C6(bf=1, state='pro')
   rate = __s30 * __s7 * bind_C3A_C6pro_to_C3AC6pro_kf - __s34 * bind_C3A_C6pro_to_C3AC6pro_kr
16. bind_BidT_BaxC_to_BidTBaxC: Bax(bf=None, s1=None, s2=None, state='C') + Bid(bf=None, state='T') <=> Bax(bf=1, s1=None, s2=None, state='C') ._br_Bid(bf=1, state='T')
   rate = __s11 * __s29 * bind_BidT_BaxC_to_BidTBaxC_kf - __s35 * bind_BidT_BaxC_to_BidTBaxC_kr
17. bind_BidT_Bcl2c: Bcl2c(b=None) + Bid(bf=None, state='T') <=> Bcl2c(b=1) ._br_Bid(bf=1, state='T')
   rate = __s16 * __s29 * bind_BidT_Bcl2c_kf - __s36 * bind_BidT_Bcl2c_kr
18. bind_BFPBFP_C3A: BFP(sl=1, bf=None) ._br_BFP(sl=1, bf=None) + C3(bf=None, state='A') <=> BFP(sl=2, bf=1) ._br_BFP(sl=2, bf=None) ._br_C3(bf=1, state='A')
   rate = 2 * __s17 * __s30 * bind_BFPBFP_C3A_kf - __s37 * bind_BFPBFP_C3A_kr
19. catalyze_XIAPC3A_to_XIAP_C3ub: C3(bf=1, state='A') ._br_XIAP(bf=1) => XIAP(bf=None) + C3(bf=None, state='ub')
   rate = __s32 * catalyze_XIAPC3A_to_XIAP_C3ub_kc
20. catalyze_C3APARPU_to_C3A_PARPC: C3(bf=1, state='A') ._br_PARP(bf=1, state='U') => C3(bf=None, state='A') + PARP(bf=None, state='C')
   rate = __s33 * catalyze_C3APARPU_to_C3A_PARPC_kc
21. catalyze_C3AC6pro_to_C3A_C6A: C3(bf=1, state='A') ._br_C6(bf=1, state='pro') => C3(bf=None, state='A') + C6(bf=None, state='A')
   rate = __s34 * catalyze_C3AC6pro_to_C3A_C6A_kc
22. catalyze_BidTBaxC_to_BidT_BaxA: Bax(bf=1, s1=None, s2=None, state='C') ._br_Bid(bf=1, state='T') => Bid(bf=None, state='T') + Bax(bf=None, s1=None, s2=None, state='A')
   rate = __s35 * catalyze_BidTBaxC_to_BidT_BaxA_kc
23. cleave_C3ABFPBFP_to_BFP_BFP_C3A: BFP(sl=2, bf=1) ._br_BFP(sl=2, bf=None) ._br_C3(bf=1, state='A') => C3(bf=None, state='A') + BFP(sl=None, bf=None) + BFP(sl=None, bf=None)
   rate = __s37 * cleave_C3ABFPBFP_to_BFP_BFP_C3A_kc
24. bind_C6A_C8pro_to_C6AC8pro: C8(bf=None, state='pro') + C6(bf=None, state='A') <=> C6(bf=1, state='A') ._br_C8(bf=1, state='pro')
   rate = __s3 * __s40 * bind_C6A_C8pro_to_C6AC8pro_kf - __s43 * bind_C6A_C8pro_to_C6AC8pro_kr
25. equilibrate_BaxA_to_BaxM: Bax(bf=None, s1=None, s2=None, state='A') <=> Bax(bf=None, s1=None, s2=None, state='M')
   rate = __s41 * equilibrate_BaxA_to_BaxM_kf - __s44 * equilibrate_BaxA_to_BaxM_kr
26. catalyze_C6AC8pro_to_C6A_C8A: C6(bf=1, state='A') ._br_C8(bf=1, state='pro') => C8(bf=None, state='A') + C6(bf=None, state='A')
   rate = __s43 * catalyze_C6AC8pro_to_C6A_C8A_kc
27. Bax_dimerization: Bax(bf=None, s1=None, s2=None, state='M') + Bax(bf=None, s1=None, s2=None, state='M') <=> Bax(bf=None, s1=1, s2=None, state='M') ._br_Bax(bf=None, s1=None, s2=1, state='M')
   rate = __s44^2 * Bax_dimerization_kf - __s45 * Bax_dimerization_kr
28. bind_BaxM_Bcl2: Bcl2(bf=None) + Bax(bf=None, s1=None, s2=None, state='M') <=> Bax(bf=1, s1=None, s2=None, state='M') ._br_Bcl2(bf=1)
   rate = __s12 * __s44 * bind_BaxM_Bcl2_kf - __s46 * bind_BaxM_Bcl2_kr
29. Bax_tetramerization: Bax(bf=None, s1=1, s2=None, state='M') ._br_Bax(bf=None, s1=None, s2=1, state='M') + Bax(bf=None, s1=1, s2=None, state='M') ._br_Bax(bf=None, s1=None, s2=1, state='M') <=> Bax(bf=None, s1=1, s2=2, state='M') ._br_Bax(bf=None, s1=3, s2=1, state='M') ._br_Bax(bf=None, s1=4, s2=3, state='M') ._br_Bax(bf=None, s1=2, s2=4, state='M')
   rate = 0.5 * __s45^2 * Bax_tetramerization_kf - 2 * __s47 * Bax_tetramerization_kr
30. pore_bind_Bax_2_Bcl2: Bcl2(bf=None) + Bax(bf=None, s1=1, s2=None, state='M') ._br_Bax(bf=None, s1=None, s2=1, state='M') <=> Bax(bf=1, s1=None, s2=2, state='M') ._br_Bax(bf=None, s1=2, s2=None, state='M') ._br_Bcl2(bf=1)
   rate = __s12 * __s45 * pore_bind_Bax_2_Bcl2_kf - __s48 * pore_bind_Bax_2_Bcl2_kr
31. pore_bind_Bax_4_Bcl2: Bcl2(bf=None) + Bax(bf=None, s1=1, s2=2, state='M') ._br_Bax(bf=None, s1=3, s2=1, state='M') ._br_Bax(bf=None, s1=4, s2=3, state='M') ._br_Bax(bf=None, s1=2, s2=4, state='M') <=> Bax(bf=1, s1=2, s2=3, state='M') ._br_Bax(bf=None, s1=4, s2=2, state='M') ._br_Bax(bf=None, s1=5, s2=4, state='M') ._br_Bax(bf=None, s1=3, s2=5, state='M') ._br_Bcl2(bf=1)
   rate = __s12 * __s47 * pore_bind_Bax_4_Bcl2_kf - __s49 * pore_bind_Bax_4_Bcl2_kr
32. pore_bind_Bax_4_MitoI: Mito(bf=None, state='I') + Bax(bf=None, s1=1, s2=2, state='M') ._br_Bax(bf=None, s1=3, s2=1, state='M') ._br_Bax(bf=None, s1=4, s2=3, state='M') ._br_Bax(bf=None, s1=2, s2=4, state='M') <=> Bax(bf=1, s1=2, s2=3, state='M') ._br_Bax(bf=None, s1=4, s2=2, state='M') ._br_Bax(bf=None, s1=5, s2=4, state='M') ._br_Bax(bf=None, s1=3, s2=5, state='M') ._br_Mito(bf=1, state='I')
   rate = __s13 * __s47 * pore_bind_Bax_4_MitoI_kf - __s50 * pore_bind_Bax_4_MitoI_kr
33. Mito_activation: Bax(bf=1, s1=2, s2=3, state='M') ._br_Bax(bf=None, s1=4, s2=2, state='M') ._br_Bax(bf=None, s1=5, s2=4, state='M') ._br_Bax(bf=None, s1=3, s2=5, state='M') ._br_Mito(bf=1, state='I') => Mito(bf=None, state='A')
   rate = __s50 * Mito_activation_kc
34. bind_MitoA_SmacM_to_MitoASmacM: Smac(bf=None, state='M') + Mito(bf=None, state='A') <=> Mito(bf=1, state='A') ._br_Smac(bf=1, state='M')
   rate = __s14 * __s51 * bind_MitoA_SmacM_to_MitoASmacM_kf - __s52 * bind_MitoA_SmacM_to_MitoASmacM_kr
35. bind_MitoA_CytoCM_to_MitoACytoCM: CytoC(bf=None, state='M') + Mito(bf=None, state='A') <=> CytoC(bf=1, state='M') ._br_Mito(bf=1, state='A')
   rate = __s15 * __s51 * bind_MitoA_CytoCM_to_MitoACytoCM_kf - __s53 * bind_MitoA_CytoCM_to_MitoACytoCM_kr
36. catalyze_MitoASmacM_to_MitoA_SmacC: Mito(bf=1, state='A') ._br_Smac(bf=1, state='M') => Mito(bf=None, state='A') + Smac(bf=None, state='C')
   rate = __s52 * catalyze_MitoASmacM_to_MitoA_SmacC_kc
37. catalyze_MitoACytoCM_to_MitoA_CytoCC: CytoC(bf=1, state='M') ._br_Mito(bf=1, state='A') => Mito(bf=None, state='A') + CytoC(bf=None, state='C')
   rate = __s53 * catalyze_MitoACytoCM_to_MitoA_CytoCC_kc
38. equilibrate_SmacC_to_SmacA: Smac(bf=None, state='C') <=> Smac(bf=None, state='A')
   rate = __s54 * equilibrate_SmacC_to_SmacA_kf - __s56 * equilibrate_SmacC_to_SmacA_kr
39. equilibrate_CytoCC_to_CytoCA: CytoC(bf=None, state='C') <=> CytoC(bf=None, state='A')
   rate = __s55 * equilibrate_CytoCC_to_CytoCA_kf - __s57 * equilibrate_CytoCC_to_CytoCA_kr
40. bind_CytoCA_ApafI_to_CytoCAApafI: Apaf(bf=None, state='I') + CytoC(bf=None, state='A') <=> Apaf(bf=1, state='I') ._br_CytoC(bf=1, state='A')
   rate = __s5 * __s57 * bind_CytoCA_ApafI_to_CytoCAApafI_kf - __s58 * bind_CytoCA_ApafI_to_CytoCAApafI_kr
41. bind_SmacA_XIAP: XIAP(bf=None) + Smac(bf=None, state='A') <=> Smac(bf=1, state='A') ._br_XIAP(bf=1)
   rate = __s56 * __s9 * bind_SmacA_XIAP_kf - __s59 * bind_SmacA_XIAP_kr
42. catalyze_CytoCAApafI_to_CytoCA_ApafA: Apaf(bf=1, state='I') ._br_CytoC(bf=1, state='A') => CytoC(bf=None, state='A') + Apaf(bf=None, state='A')
   rate = __s58 * catalyze_CytoCAApafI_to_CytoCA_ApafA_kc
43. bind_ApafA_C3pro_to_ApafAC3pro: C3(bf=None, state='pro') + Apaf(bf=None, state='A') <=> Apaf(bf=1, state='A') ._br_C3(bf=1, state='pro')
   rate = __s6 * __s60 * bind_ApafA_C3pro_to_ApafAC3pro_kf - __s61 * bind_ApafA_C3pro_to_ApafAC3pro_kr
44. bind_C3A_ApafA_to_C3AApafA: C3(bf=None, state='A') + Apaf(bf=None, state='A') <=> Apaf(bf=1, state='A') ._br_C3(bf=1, state='A')
   rate = __s30 * __s60 * bind_C3A_ApafA_to_C3AApafA_kf - __s62 * bind_C3A_ApafA_to_C3AApafA_kr
45. bind_ApafA_XIAP: XIAP(bf=None) + Apaf(bf=None, state='A') <=> Apaf(bf=1, state='A') ._br_XIAP(bf=1)
   rate = __s60 * __s9 * bind_ApafA_XIAP_kf - __s63 * bind_ApafA_XIAP_kr
46. bind_CitCit_ApafA: Cit(sl=1, bf=None) ._br_Cit(sl=1, bf=None) + Apaf(bf=None, state='A') <=> Apaf(bf=1, state='A') ._br_Cit(sl=2, bf=1) ._br_Cit(sl=2, bf=None)
   rate = 2 * __s18 * __s60 * bind_CitCit_ApafA_kf - __s64 * bind_CitCit_ApafA_kr
47. catalyze_ApafAC3pro_to_ApafA_C3A: Apaf(bf=1, state='A') ._br_C3(bf=1, state='pro') => C3(bf=None, state='A') + Apaf(bf=None, state='A')
   rate = __s61 * catalyze_ApafAC3pro_to_ApafA_C3A_kc
48. catalyze_C3AApafA_to_C3A_Apop: Apaf(bf=1, state='A') ._br_C3(bf=1, state='A') => C3(bf=None, state='A') + Apop(bf=None)
   rate = __s62 * catalyze_C3AApafA_to_C3A_Apop_kc
49. cleave_ApafACitCit_to_Cit_Cit_ApafA: Apaf(bf=1, state='A') ._br_Cit(sl=2, bf=1) ._br_Cit(sl=2, bf=None) => Apaf(bf=None, state='A') + Cit(sl=None, bf=None) + Cit(sl=None, bf=None)
   rate = __s64 * cleave_ApafACitCit_to_Cit_Cit_ApafA_kc
50. bind_Apop_C3pro_to_ApopC3pro: C3(bf=None, state='pro') + Apop(bf=None) <=> Apop(bf=1) ._br_C3(bf=1, state='pro')
   rate = __s6 * __s65 * bind_Apop_C3pro_to_ApopC3pro_kf - __s67 * bind_Apop_C3pro_to_ApopC3pro_kr
51. bind_CitCit_Apop: Cit(sl=1, bf=None) ._br_Cit(sl=1, bf=None) + Apop(bf=None) <=> Apop(bf=1) ._br_Cit(sl=2, bf=1) ._br_Cit(sl=2, bf=None)
   rate = 2 * __s18 * __s65 * bind_CitCit_Apop_kf - __s68 * bind_CitCit_Apop_kr
52. catalyze_ApopC3pro_to_Apop_C3A: Apop(bf=1) ._br_C3(bf=1, state='pro') => C3(bf=None, state='A') + Apop(bf=None)
   rate = __s67 * catalyze_ApopC3pro_to_Apop_C3A_kc
53. cleave_ApopCitCit_to_Cit_Cit_Apop: Apop(bf=1) ._br_Cit(sl=2, bf=1) ._br_Cit(sl=2, bf=None) => Apop(bf=None) + Cit(sl=None, bf=None) + Cit(sl=None, bf=None)
   rate = __s68 * cleave_ApopCitCit_to_Cit_Cit_Apop_kc

Parameters
L_0 = 1000; R_0 = 200; flip_0 = 100; C8_0 = 20000; BAR_0 = 1000; bind_L_R_to_LR_kf = 4e-07; bind_L_R_to_LR_kr = 0.001; convert_LR_to_DISC_kc = 1e-05; bind_DISC_C8pro_to_DISCC8pro_kf = 1e-06; bind_DISC_C8pro_to_DISCC8pro_kr = 0.001; catalyze_DISCC8pro_to_DISC_C8A_kc = 1; bind_C8A_BidU_to_C8ABidU_kf = 1e-07
bind_C8A_BidU_to_C8ABidU_kr = 0.001; catalyze_C8ABidU_to_C8A_BidT_kc = 1; bind_DISC_flip_kf = 1e-06; bind_DISC_flip_kr = 0.001; bind_BAR_C8A_kf = 1e-06; bind_BAR_C8A_kr = 0.001; Apaf_0 = 1000; C3_0 = 10000; C6_0 = 10000; XIAP_0 = 10000; PARP_0 = 1e+06; equilibrate_SmacC_to_SmacA_kf = 0.01
equilibrate_SmacC_to_SmacA_kr = 0.01; equilibrate_CytoCC_to_CytoCA_kf = 0.01; equilibrate_CytoCC_to_CytoCA_kr = 0.01; bind_CytoCA_ApafI_to_CytoCAApafI_kf = 5e-07; bind_CytoCA_ApafI_to_CytoCAApafI_kr = 0.001; catalyze_CytoCAApafI_to_CytoCA_ApafA_kc = 1; bind_ApafA_C3pro_to_ApafAC3pro_kf = 5e-09; bind_ApafA_C3pro_to_ApafAC3pro_kr = 0.001; catalyze_ApafAC3pro_to_ApafA_C3A_kc = 1; bind_C3A_ApafA_to_C3AApafA_kf = 1.3e-06; bind_C3A_ApafA_to_C3AApafA_kr = 0.001; catalyze_C3AApafA_to_C3A_Apop_kc = 1
bind_Apop_C3pro_to_ApopC3pro_kf = 5e-09; bind_Apop_C3pro_to_ApopC3pro_kr = 0.001; catalyze_ApopC3pro_to_Apop_C3A_kc = 1; bind_ApafA_XIAP_kf = 2e-06; bind_ApafA_XIAP_kr = 0.001; bind_SmacA_XIAP_kf = 7e-06; bind_SmacA_XIAP_kr = 0.001; bind_C8A_C3pro_to_C8AC3pro_kf = 1e-07; bind_C8A_C3pro_to_C8AC3pro_kr = 0.001; catalyze_C8AC3pro_to_C8A_C3A_kc = 1; bind_XIAP_C3A_to_XIAPC3A_kf = 2e-06; bind_XIAP_C3A_to_XIAPC3A_kr = 0.001
catalyze_XIAPC3A_to_XIAP_C3ub_kc = 0.1; bind_C3A_PARPU_to_C3APARPU_kf = 1e-06; bind_C3A_PARPU_to_C3APARPU_kr = 0.01; catalyze_C3APARPU_to_C3A_PARPC_kc = 1; bind_C3A_C6pro_to_C3AC6pro_kf = 1e-06; bind_C3A_C6pro_to_C3AC6pro_kr = 0.001; catalyze_C3AC6pro_to_C3A_C6A_kc = 1; bind_C6A_C8pro_to_C6AC8pro_kf = 3e-08; bind_C6A_C8pro_to_C6AC8pro_kr = 0.001; catalyze_C6AC8pro_to_C6A_C8A_kc = 1; Bid_0 = 40000; Bax_0 = 100000
Bcl2_0 = 20000; bind_BidT_BaxC_to_BidTBaxC_kf = 1e-07; bind_BidT_BaxC_to_BidTBaxC_kr = 0.001; catalyze_BidTBaxC_to_BidT_BaxA_kc = 1; equilibrate_BaxA_to_BaxM_kf = 0.01; equilibrate_BaxA_to_BaxM_kr = 0.01; Bax_dimerization_kf = 1.42857e-05; Bax_dimerization_kr = 0.001; Bax_tetramerization_kf = 2.85714e-05; Bax_tetramerization_kr = 0.0005; bind_BaxM_Bcl2_kf = 1.42857e-05; bind_BaxM_Bcl2_kr = 0.001
pore_bind_Bax_2_Bcl2_kf = 1.42857e-05; pore_bind_Bax_2_Bcl2_kr = 0.001; pore_bind_Bax_4_Bcl2_kf = 1.42857e-05; pore_bind_Bax_4_Bcl2_kr = 0.001; Mito_0 = 500000; pore_bind_Bax_4_MitoI_kf = 1.42857e-05; pore_bind_Bax_4_MitoI_kr = 0.001; Mito_activation_kc = 1; Smac_0 = 100000; CytoC_0 = 100000; bind_MitoA_SmacM_to_MitoASmacM_kf = 2.85714e-05; bind_MitoA_SmacM_to_MitoASmacM_kr = 0.001
catalyze_MitoASmacM_to_MitoA_SmacC_kc = 10; bind_MitoA_CytoCM_to_MitoACytoCM_kf = 2.85714e-05; bind_MitoA_CytoCM_to_MitoACytoCM_kr = 0.001; catalyze_MitoACytoCM_to_MitoA_CytoCC_kc = 10; Bcl2c_0 = 20000; bind_BidT_Bcl2c_kf = 1e-06; bind_BidT_Bcl2c_kr = 0.001; dBFP_0 = 750000; dCit_0 = 750000; dmKate_0 = 750000; bind_BFPBFP_C3A_kf = 2.8e-07; bind_BFPBFP_C3A_kr = 0.01
cleave_C3ABFPBFP_to_BFP_BFP_C3A_kc = 1; bind_CitCit_Apop_kf = 2.8e-07; bind_CitCit_Apop_kr = 0.001; cleave_ApopCitCit_to_Cit_Cit_Apop_kc = 1; bind_mKatemKate_C8A_kf = 5.4e-08; bind_mKatemKate_C8A_kr = 0.001; cleave_C8AmKatemKate_to_mKate_mKate_C8A_kc = 1; bind_CitCit_ApafA_kf = 2e-10; bind_CitCit_ApafA_kr = 0.001; cleave_ApafACitCit_to_Cit_Cit_ApafA_kc = 1

Initial assignments
- __s0 = L_0
- __s1 = R_0
- __s2 = flip_0
- __s3 = C8_0
- __s4 = BAR_0
- __s5 = Apaf_0
- __s6 = C3_0
- __s7 = C6_0
- __s8 = PARP_0
- __s9 = XIAP_0
- __s10 = Bid_0
- __s11 = Bax_0
- __s12 = Bcl2_0
- __s13 = Mito_0
- __s14 = Smac_0
- __s15 = CytoC_0
- __s16 = Bcl2c_0
- __s17 = dBFP_0
- __s18 = dCit_0
- __s19 = dmKate_0